D-ribose degradation in Yersinia pestis bv. Antiqua (strain Antiqua)

Class: Carbohydrate metabolism

Sub-pathway: D-ribose 5-phosphate from beta-D-ribopyranose
Step 1 of 2: D-ribose pyranase, gene rbsD (YPA_0010), UniProt Q1CC43, EC 5.4.99.62
  beta-D-ribopyranose = beta-D-ribofuranose [RHEA:25432]
  Location: Cytoplasm
  Evidence for the pathway: by sequence model
